Regulator: RPS6KA1 (ribosomal protein S6 kinase A1)
Species: Homo sapiens
Database: CollecTRI2
Regulator class: candidate transcription cofactor
Content: signed links from curated resources and from text mining of abstracts (ExTRI2); counts in brackets are statements of an increase or a decrease

Activated targets (65):
- SLC9A1 (solute carrier family 9 member A1): ExTRI2 (17 up, 0 down); PMID 26130615, 27847436, 20557427, 35334035, 16717153, 22216126, 24307699, 19765648 and 4 more
- ADAM17 (ADAM metallopeptidase domain 17): ExTRI2 (5 up, 0 down); PMID 28646679
- CCL20 (C-C motif chemokine ligand 20): ExTRI2 (2 up, 0 down); PMID 22013453
- YBX1 (Y-box binding protein 1): ExTRI2; PMID 19036157, 20844753
- PKN2 (protein kinase N2): ExTRI2; PMID 12626518
- SNAI1 (snail family transcriptional repressor 1): ExTRI2 (3 up, 0 down); PMID 31818359, 24346967, 30863180
- ZEB1 (zinc finger E-box binding homeobox 1): ExTRI2; PMID 31818359
- MMP9 (matrix metallopeptidase 9): ExTRI2; PMID 31818359
- IL6 (interleukin 6): ExTRI2; PMID 18602807, 30475646
- MMP2 (matrix metallopeptidase 2): ExTRI2; PMID 31818359
- AREG (amphiregulin): ExTRI2; PMID 23851501
- FLT4 (fms related receptor tyrosine kinase 4): ExTRI2; PMID 36831193
- STK11 (serine/threonine kinase 11): ExTRI2; PMID 24295069, 17040210
- MDM2 (MDM2 proto-oncogene): ExTRI2; PMID 27591897
- NOS2 (nitric oxide synthase 2): ExTRI2 (2 up, 0 down); PMID 21683058
- PTK2 (protein tyrosine kinase 2): ExTRI2; PMID 34619327
- IL10 (interleukin 10): ExTRI2 (5 up, 0 down); PMID 31175164, 37806297, 27300509, 20515922
- CCND3 (cyclin D3): ExTRI2; PMID 29498411
- DCTN6 (dynactin subunit 6): ExTRI2; PMID 19470470
- AR (androgen receptor): ExTRI2; PMID 24740858
- EIF2AK2 (eukaryotic translation initiation factor 2 alpha kinase 2): ExTRI2; PMID 21707633
- BECN1 (beclin 1): ExTRI2; PMID 30221728
- CCND1 (cyclin D1): ExTRI2; PMID 30863180
- MUC5AC (mucin 5AC, oligomeric mucus/gel-forming): ExTRI2 (3 up, 0 down); PMID 19718656, 21904880
- CXCR4 (C-X-C motif chemokine receptor 4): ExTRI2 (2 up, 0 down); PMID 36103228
- EGFR (epidermal growth factor receptor): ExTRI2; PMID 19036157
- CEBPB (CCAAT enhancer binding protein beta): ExTRI2 (3 up, 0 down); PMID 34101546, 24277696, 28646679, 33260349
- PFKFB2 (6-phosphofructo-2-kinase/fructose-2,6-biphosphatase 2): ExTRI2; PMID 29440170
- NFKBIB (NFKB inhibitor beta): ExTRI2; PMID 16822942
- MKRN1 (makorin ring finger protein 1): ExTRI2 (2 up, 0 down); PMID 31476350
- CDC25C (cell division cycle 25C): ExTRI2; PMID 28566436
- TWIST1 (twist family bHLH transcription factor 1): ExTRI2; PMID 31818359
- PCMT1 (protein-L-isoaspartate (D-aspartate) O-methyltransferase): ExTRI2 (2 up, 0 down); PMID 19371592
- HSPB1 (heat shock protein family B (small) member 1): ExTRI2; PMID 20197463
- CCNL2 (cyclin L2): ExTRI2; PMID 19351775
- IGF1 (insulin like growth factor 1): ExTRI2; PMID 20642578
- FOS (Fos proto-oncogene, AP-1 transcription factor subunit): ExTRI2 (2 up, 0 down); PMID 22871966, 14963034, 11585927
- VIM (vimentin): ExTRI2 (2 up, 0 down); PMID 31818359, 27049728
- RPS6KA3 (ribosomal protein S6 kinase A3): ExTRI2; PMID 21183680, 21527514
- MUC5B (mucin 5B, oligomeric mucus/gel-forming): ExTRI2 (2 up, 0 down); PMID 21832046, 18688042
- CXCL8 (C-X-C motif chemokine ligand 8): ExTRI2 (4 up, 0 down); PMID 24277696, 21148790
- RET (ret proto-oncogene): ExTRI2; PMID 36124682
- ICAM1 (intercellular adhesion molecule 1): ExTRI2; PMID 16224066
- MASTL (microtubule associated serine/threonine kinase like): ExTRI2; PMID 30293837
- NRP2 (neuropilin 2): ExTRI2; PMID 37787967
- CCN2 (cellular communication network factor 2): ExTRI2 (7 up, 0 down); PMID 33260349, 28646679
- CDK4 (cyclin dependent kinase 4): ExTRI2; PMID 29498411
- EEF2K (eukaryotic elongation factor 2 kinase): ExTRI2; PMID 11500364, 20837011
- EPAS1 (endothelial PAS domain protein 1): ExTRI2; PMID 26876207
- EPHA2 (EPH receptor A2): ExTRI2; PMID 31887630
- LDLR (low density lipoprotein receptor): ExTRI2; PMID 17945190
- EIF4B (eukaryotic translation initiation factor 4B): ExTRI2 (2 up, 0 down); PMID 21075852, 31756944
- CXCL10 (C-X-C motif chemokine ligand 10): ExTRI2 (2 up, 0 down); PMID 17418381
- CDK6 (cyclin dependent kinase 6): ExTRI2; PMID 29498411
- SOX2 (SRY-box transcription factor 2): ExTRI2; PMID 37787967
- TNFRSF14 (TNF receptor superfamily member 14): ExTRI2; PMID 24732433
- CTNNB1 (catenin beta 1): ExTRI2 (2 up, 1 down); PMID 19371592, 16039586, 37321415
- CDH2 (cadherin 2): ExTRI2; PMID 31818359
- CD274 (CD274 molecule): ExTRI2; PMID 37397533, 37212598
- BCL2 (BCL2 apoptosis regulator): ExTRI2 (4 up, 1 down); PMID 27847436, 18677583, 36612117
- EGR1 (early growth response 1): ExTRI2; PMID 19351775
- CLU (clusterin): ExTRI2; PMID 23786771
- VCAM1 (vascular cell adhesion molecule 1): ExTRI2 (4 up, 1 down); PMID 16224066, 26906414, 21683058
- GRN (granulin precursor): ExTRI2; PMID 22068162
- CREBBP (CREB binding lysine acetyltransferase): ExTRI2; PMID 12213813

Repressed targets (23):
- CDC34 (cell division cycle 34, ubiquitin conjugating enzyme): ExTRI2 (0 up, 2 down); PMID 27786305
- EEF2 (eukaryotic translation elongation factor 2): ExTRI2 (1 up, 2 down); PMID 20837011, 11500364
- BAX (BCL2 associated X, apoptosis regulator): ExTRI2 (0 up, 2 down); PMID 36612117, 31756944
- PLK1 (polo like kinase 1): ExTRI2; PMID 28430578
- TJP1 (tight junction protein 1): ExTRI2; PMID 29050311
- AKT1 (AKT serine/threonine kinase 1): ExTRI2 (0 up, 2 down); PMID 29046360
- BCHE (butyrylcholinesterase): ExTRI2; PMID 21094673
- CDKN1A (cyclin dependent kinase inhibitor 1A): ExTRI2 (1 up, 2 down); PMID 21075852, 36612117, 24136223
- CREM (cAMP responsive element modulator): ExTRI2 (1 up, 1 down); PMID 22267842
- NOS1 (nitric oxide synthase 1): ExTRI2 (0 up, 2 down); PMID 23624076, 16984226
- OCLN (occludin): ExTRI2; PMID 29050311
- GSK3B (glycogen synthase kinase 3 beta): ExTRI2 (1 up, 2 down); PMID 7836418, 17040210, 22349353
- DUSP1 (dual specificity phosphatase 1): ExTRI2; PMID 21683058
- DEPTOR (DEP domain containing MTOR interacting protein): ExTRI2; PMID 22017876
- METTL1 (methyltransferase 1, tRNA methylguanosine): ExTRI2 (0 up, 2 down); PMID 15861136
- MEFV (MEFV innate immunity regulator, pyrin): ExTRI2; PMID 27911947
- CHEK1 (checkpoint kinase 1): ExTRI2; PMID 26675349
- ABCB1 (ATP binding cassette subfamily B member 1): ExTRI2; PMID 27786305
- SCD (stearoyl-CoA desaturase): ExTRI2; PMID 20109524
- MYT1 (myelin transcription factor 1): ExTRI2 (0 up, 2 down); PMID 20362450
- PDCD4 (programmed cell death 4): ExTRI2; PMID 27028868
- CASP8 (caspase 8): ExTRI2; PMID 36803521
- CDH1 (cadherin 1): ExTRI2 (0 up, 2 down); PMID 30863180, 30311108

Targets with no sign in the literature, given a positive sign by the database's default rules (20):
- IL1B (interleukin 1 beta): ExTRI2; PMID 30475646
- ZNRF2 (zinc and ring finger 2): ExTRI2; PMID 19648646
- SASH1 (SAM and SH3 domain containing 1): ExTRI2; PMID 19648646
- RICTOR (RPTOR independent companion of MTOR complex 2): ExTRI2; PMID 31476350
- CDK2 (cyclin dependent kinase 2): ExTRI2; PMID 36684450
- CREB1 (cAMP responsive element binding protein 1): ExTRI2; PMID 32963350
- IRS2 (insulin receptor substrate 2): ExTRI2; PMID 19648646
- MAGI1 (membrane associated guanylate kinase, WW and PDZ domain containing 1): ExTRI2; PMID 29083550
- ETV1 (ETS variant transcription factor 1): ExTRI2; PMID 12213813
- CDK1 (cyclin dependent kinase 1): ExTRI2; PMID 21367897
- GSTK1 (glutathione S-transferase kappa 1): ExTRI2; PMID 17122411
- ESR1 (estrogen receptor 1): ExTRI2; PMID 30944027
- FN1 (fibronectin 1): ExTRI2; PMID 36684450
- ATF1 (activating transcription factor 1): ExTRI2; PMID 32963350
- TNF (tumor necrosis factor): ExTRI2; PMID 30475646
- TP53 (tumor protein p53): ExTRI2; PMID 30475646
- CASP7 (caspase 7): ExTRI2; PMID 30475646
- PTGS2 (prostaglandin-endoperoxide synthase 2): ExTRI2; PMID 17003917
- UBR5 (ubiquitin protein ligase E3 component n-recognin 5): ExTRI2; PMID 28559278
- STIP1 (stress induced phosphoprotein 1): ExTRI2; PMID 8999875
